Tryptophan 2,3-dioxygenase (TDO2, UniProt P48775)

Organism: Homo sapiens
Cofactors: 2 Heme
EC: 1.13.11.11

Function:
Incorporates oxygen into the indole moiety of tryptophan. Has a broad specificity towards tryptamine and derivatives including D- and L-tryptophan, 5-hydroxytryptophan and serotonin (By similarity).

Reactions catalysed:
L-Tryptophan + Oxygen => N'-Formylkynurenine
L-Tryptophan => L-Kynurenine